Curated chemical-gene interactions, Comparative Toxicogenomics Database
Organism: organism not stated

The compound results in decreased activity of protein:
- ACHE (PMID 17018647)
- BCHE (PMID 20211614)

The compound results in decreased expression of:
- CCL2 (PMID 21788198)

The compound results in increased expression of:
- CXCL10 (PMID 21788198)

The compound affects the expression of:
- SERPINE1 (PMID 21788198)

Compound: diazoxon (MeSH C000912)
